Organism: Brucella suis (strain ATCC 23445 / NCTC 10510)

Member: Glycerol-3-phosphate dehydrogenase [NAD(P)+], gene gpsA (BSUIS_A1729), UniProt B0CIE1, EC 1.1.1.94
  dihydroxyacetone phosphate + NADH + H(+) => sn-glycerol 3-phosphate + NAD(+) [RHEA:11092]
  dihydroxyacetone phosphate + NADPH + H(+) => sn-glycerol 3-phosphate + NADP(+) [RHEA:11096]
  Location: Cytoplasm
  Evidence for the pathway: by sequence model

Pathway: glycerophospholipid metabolism (membrane lipid metabolism) in Brucella suis (strain ATCC 23445 / NCTC 10510).
